A human signalling or metabolic network element (an asterisk marks a variant)

## Definition
(MYC*+MAX) -| ZBTB17 => CDKN2B -| (CCND+CDK4/6) -> RB1 // E2F

## Steps
Step 1: (MYC*+MAX) inhibits ZBTB17.
Step 2: ZBTB17 induces expression of CDKN2B.
Step 3: CDKN2B inhibits (CCND+CDK4/6) ((CCND1, CCND2, CCND3)+(CDK4, CDK6)).
Step 4: (CCND+CDK4/6) acts upstream of RB1.
Step 5: RB1 has lost its interaction with E2F (E2F1, E2F2, E2F3).

## Variants
* 4609v1 (MYC*)  MYC amplification

## Genes
* MYC; MYC proto-oncogene, bHLH transcription factor (GeneID 4609)
* MAX; MYC associated factor X (GeneID 4149)
* ZBTB17; zinc finger and BTB domain containing 17 (GeneID 7709)
* CDKN2B; cyclin dependent kinase inhibitor 2B (GeneID 1030)
* CCND1; cyclin D1 (GeneID 595)
* CCND2; cyclin D2 (GeneID 894)
* CCND3; cyclin D3 (GeneID 896)
* CDK4; cyclin dependent kinase 4 (GeneID 1019)
* CDK6; cyclin dependent kinase 6 (GeneID 1021)
* RB1; RB transcriptional corepressor 1 (GeneID 5925)
* E2F1; E2F transcription factor 1 (GeneID 1869)
* E2F2; E2F transcription factor 2 (GeneID 1870)
* E2F3; E2F transcription factor 3 (GeneID 1871)

The network described above: Amplified MYC to p15-cell cycle G1/S
KEGG network element N00088, Homo sapiens
Type: Variant

## Network maps
* Small cell lung cancer (nt06267)
* Cell cycle (cancer) (nt06230)

## Pathways
* Small cell lung cancer (hsa05222)

## Diseases
* Small cell lung cancer (H00013)

## References
* Osada H and Takahashi T. Genetic alterations of multiple tumor suppressors and oncogenes in the carcinogenesis and progression of lung cancer. Oncogene 21:7421-34 (2002) doi:10.1038/sj.onc.1205802
* Staller P et al. Repression of p15INK4b expression by Myc through association with Miz-1. Nat Cell Biol 3:392-9 (2001) doi:10.1038/35070076
* Adhikary S and Eilers M. Transcriptional regulation and transformation by Myc proteins. Nat Rev Mol Cell Biol 6:635-45 (2005) doi:10.1038/nrm1703
* Zajac-Kaye M. Myc oncogene: a key component in cell cycle regulation and its implication for lung cancer. Lung Cancer 34 Suppl 2:S43-6 (2001) doi:10.1016/S0169-5002(01)00343-9
